1,2-dihexadecanoyl-sn-glycero-3-phospho-(1D-myo-inositol-3-phosphate) (cpd41099) in ModelSEED biochemistry

formula C41H77O16P2, charge -3; SMILES CCCCCCCCCCCCCCCC(=O)OC[C@H](COP(=O)([O-])O[C@@H]1[C@H](O)[C@H](OP(=O)([O-])[O-])[C@@H](O)[C@H](O)[C@H]1O)OC(=O)CCCCCCCCCCCCCCC; InChIKey SZPQTEWIRPXBTC-KFOWTEFUSA-K

Synonyms: (2R)-2,3-bis(hexadecanoyloxy)propyl (1S,2R,3S,4S,5R,6R)-2,3,4,6-tetrahydroxy-5-(phosphonatooxy)cyclohexyl phosphate

ChEBI 78995

Formed in:
- Inositol 3-phosphate + CDP-1,2-dipalmitoylglycerol <=> CMP + H+ + 1,2-dihexadecanoyl-sn-glycero-3-phospho-(1D-myo-inositol-3-phosphate) (rxn55009)
Consumed in:
- ATP + 1,2-dihexadecanoyl-sn-glycero-3-phospho-(1D-myo-inositol-3-phosphate) <=> ADP + H+ + 1,2-dihexadecanoyl-sn-glycero-3-phospho-(1D-myo-inositol-3,5-phosphate) (rxn51534)
- H2O + 1,2-dihexadecanoyl-sn-glycero-3-phospho-(1D-myo-inositol-3-phosphate) => Phosphate + 1,2-dihexadecanoyl-sn-glycero-3-phospho-(1D-myo-inositol) (rxn52128)